Caption: Overview of the fluxes through key metabolic pathways of hESCs cultured at physiological, 2%, and atmospheric, 20%, oxygen concentrations. At both oxygen concentrations glycolysis is disconnected from the citric acid cycle with majority of the glucose being converted to lactate, with some being diverted to glycogen production and the pentose phosphate pathway. The mitochondria is metabolically active with glutamine serving as the main carbon source for ATP aerobic respiration. The TCA cycle within the mitochondria is driven by the catabolism of amino acids. Values represent the minimum and maximum flux through the pathway at both physiological (P) and atmospheric (A) oxygen concentrations as determined by the MFA model developed within this study.
Paper: Metabolic Profiling and Flux Analysis of MEL-2 Human Embryonic Stem Cells during Exponential Growth at Physiological and Atmospheric Oxygen Concentrations. Jennifer Turner, et al. PLoS One. 2014;9(11):e112757. PMC4239018, Figure 4
Pathway figure: Metabolic Profiling and Flux Analysis of MEL-2 Human Embryonic Stem Cells during Exponential Growth at Physiological and Atmospheric Oxygen Concentrations
